Beta-1,3-galactosyltransferase 4 (gene B3GALT4, UniProt O96024, HMDBP01102, locus 6p21.3); also called Beta-1,3-GalTase 4, Beta3Gal-T4, Beta3GalT4, Gal-T2, GalT4, Ganglioside galactosyltransferase, UDP-galactose:beta-N-acetyl-galactosamine-beta-1,3-galactosyltransferase, b3Gal-T4

Organism: Homo sapiens
Type: enzyme
EC: 2.4.1.62
Location: Golgi apparatus membrane; Single-pass type II membrane protein
General function: Involved in galactosyltransferase activity
Specific function: Involved in GM1/GD1B/GA1 ganglioside biosynthesis.
Domains: Galactosyl_T (PF01762)

Reactions
Uridine diphosphategalactose + an N-acetyl-beta-D-galactosaminyl-(1->4)-(alpha-N-acetylneuraminyl-(2->3))-beta-D-galactosyl-(1->4)-beta-D-glucosyl-(1<->1)-ceramide = Uridine 5'-diphosphate + a beta-D-galactosyl-(1->3)-N-acetyl-beta-D-galactosaminyl-(1->4)-(alpha-N-acetylneuraminyl-(2->3))-beta-D-galactosyl-(1->4)-beta-D-glucosyl-(1<->1)-ceramide (experimental data)
UDP-D-galactose + GM2 = UDP+GM1 (experimental data; R05941)
UDP-D-galactose + GD2 = UDP+GD1b (experimental data; R05948)
UDP-D-galactose + GT2 = UDP+GT1c (experimental data; R05953)
UDP-D-galactose + GA2 = UDP+GA1 (experimental data; R05956)

Pathways
Glycosphingolipid biosynthesis - ganglio series (map00604); Other types of O-glycan biosynthesis (map00514); protein glycosylation

Associated metabolites
N-Glycoloylganglioside GM2; N-Glycoloylganglioside GM1; Ganglioside GM1 (18:1/12:0); Ganglioside GM1 (18:1/9Z-18:1); Ganglioside GM1 (18:1/16:0); Ganglioside GM1 (18:1/18:0); Ganglioside GM1 (18:1/20:0); Ganglioside GM1 (18:1/22:0); Ganglioside GM1 (d18:1/24:1(15Z)); Ganglioside GM1 (d18:1/26:1(17Z))); Ganglioside GM1 (d18:1/26:0); Ganglioside GM1 (d18:1/24:0); Ganglioside GM1 (d18:1/25:0); Ganglioside GM2 (d18:1/12:0); Ganglioside GM2 (d18:1/9Z-18:1); Ganglioside GM2 (d18:1/16:0); Ganglioside GM2 (d18:1/18:0); Ganglioside GM2 (d18:1/20:0); Ganglioside GM2 (d18:1/22:0); Ganglioside GM2 (d18:1/24:1(15Z)); Ganglioside GM2 (d18:1/26:1(17Z)); Ganglioside GM2 (d18:1/26:0); Ganglioside GM2 (d18:1/24:0); Ganglioside GM2 (d18:1/25:0); Ganglioside GM1 (d18:0/12:0) (PMID 12486725); Ganglioside GM1 (d18:0/14:0) (PMID 12486725); Ganglioside GM1 (d18:0/16:0) (PMID 12486725); Ganglioside GM1 (d18:0/18:0) (PMID 12486725); Ganglioside GM1 (d18:0/18:1(11Z)) (PMID 12486725); Ganglioside GM1 (d18:0/18:1(9Z)) (PMID 12486725); Ganglioside GM1 (d18:0/20:0) (PMID 12486725); Ganglioside GM1 (d18:0/22:0) (PMID 12486725); Ganglioside GM1 (d18:0/22:1(13Z)) (PMID 12486725); Ganglioside GM1 (d18:0/23:0) (PMID 12486725); Ganglioside GM1 (d18:0/24:0) (PMID 12486725); Ganglioside GM1 (d18:0/24:1(15Z)) (PMID 12486725); Ganglioside GM1 (d18:0/25:0) (PMID 12486725); Ganglioside GM1 (d18:0/26:0) (PMID 12486725); Ganglioside GM1 (d18:0/26:1(17Z)) (PMID 12486725); Ganglioside GM1 (d18:1/14:0) (PMID 12486725); Ganglioside GM1 (d18:1/18:1(11Z)) (PMID 12486725); Ganglioside GM1 (d18:1/22:1(13Z)) (PMID 12486725); Ganglioside GM1 (d18:1/23:0) (PMID 12486725); Ganglioside GM2 (d18:0/12:0) (PMID 12486725); Ganglioside GM2 (d18:0/14:0) (PMID 12486725); Ganglioside GM2 (d18:0/16:0) (PMID 12486725); Ganglioside GM2 (d18:0/18:0) (PMID 12486725); Ganglioside GM2 (d18:0/18:1(11Z)) (PMID 12486725); Ganglioside GM2 (d18:0/18:1(9Z)) (PMID 12486725); Ganglioside GM2 (d18:0/20:0) (PMID 12486725); Ganglioside GM2 (d18:0/22:0) (PMID 12486725); Ganglioside GM2 (d18:0/22:1(13Z)) (PMID 12486725); Ganglioside GM2 (d18:0/23:0) (PMID 12486725); Ganglioside GM2 (d18:0/24:0) (PMID 12486725); Ganglioside GM2 (d18:0/24:1(15Z)) (PMID 12486725); Ganglioside GM2 (d18:0/25:0) (PMID 12486725); Ganglioside GM2 (d18:0/26:0) (PMID 12486725); Ganglioside GM2 (d18:0/26:1(17Z)) (PMID 12486725); Ganglioside GM2 (d18:1/14:0) (PMID 12486725); Ganglioside GM2 (d18:1/18:1(11Z)) (PMID 12486725); Ganglioside GM2 (d18:1/22:1(13Z)) (PMID 12486725); Ganglioside GM2 (d18:1/23:0) (PMID 12486725); Uridine diphosphategalactose; Uridine 5'-diphosphate; Ganglioside GM2

Gene Ontology
Biological process: protein glycosylation
Cellular component: Golgi membrane; integral to membrane
Component: cell part; membrane
Function: galactosyltransferase activity; catalytic activity; transferase activity, transferring hexosyl groups; transferase activity, transferring glycosyl groups; transferase activity
Molecular function: UDP-galactose:beta-N-acetylglucosamine beta-1,3-galactosyltransferase activity; ganglioside galactosyltransferase activity
Process: protein amino acid glycosylation; protein modification process; macromolecule modification; macromolecule metabolic process; metabolic process

References
PMID 14574404, PMID 15489334, PMID 9582303, PMID 10663566